# Deacyl-lipid IVA
KEGG compound C21984
Also called: Deacyl-IVA

[Properties]
Formula: C54H104N2O21P2
Exact mass: 1178.6607
Mol weight: 1179.35

[Reactions]
2,3,2'3'-Tetrakis(3-hydroxytetradecanoyl)-D-glucosaminyl-1,6-beta-D-glucosamine 1,4'-bisphosphate + H2O <=> Deacyl-lipid IVA + (R)-3-Hydroxymyristic acid (R12199, EC 3.1.1.-)
Palmitoylphosphatidylcholine + Deacyl-lipid IVA <=> 2-Acyl-sn-glycero-3-phosphocholine + Deacyl-lipid IVB (R12200, EC 2.3.1.251)

[Pathways]
Lipopolysaccharide biosynthesis (map00540)

[Classification]
Lipids > SL  Saccharolipids > SL01 Acylaminosugars > SL0103 Triacylaminosugars

[Cross-references]
PubChem: 384585050
